Pathway: coenzyme F0 biosynthesis
Organism: Thermosynechococcus vestitus (strain NIES-2133 / IAM M-273 / BP-1)

Class: Cofactor biosynthesis

Member: 7,8-didemethyl-8-hydroxy-5-deazariboflavin synthase, gene cofG (tll1515), UniProt Q8DIR6, EC 4.3.1.32
  5-amino-5-(4-hydroxybenzyl)-6-(D-ribitylimino)-5,6-dihydrouracil + S-adenosyl-L-methionine = 7,8-didemethyl-8-hydroxy-5-deazariboflavin + 5'-deoxyadenosine + L-methionine + NH4(+) + H(+) [RHEA:55204]
  Cofactors: [4Fe-4S] cluster
  Function: Catalyzes the radical-mediated synthesis of 7,8-didemethyl-8-hydroxy-5-deazariboflavin from 5-amino-5-(4-hydroxybenzyl)-6-(D-ribitylimino)-5,6-dihydrouracil.
  Evidence for the pathway: by sequence model
Member: 5-amino-6-(D-ribitylamino)uracil--L-tyrosine 4-hydroxyphenyl transferase, gene cofH (tlr1597), UniProt Q8DII8, EC 2.5.1.147
  5-amino-6-(D-ribitylamino)uracil + L-tyrosine + S-adenosyl-L-methionine = 5-amino-5-(4-hydroxybenzyl)-6-(D-ribitylimino)-5,6-dihydrouracil + 2-iminoacetate + 5'-deoxyadenosine + L-methionine + H(+) [RHEA:55200]
  Cofactors: [4Fe-4S] cluster
  Function: Catalyzes the radical-mediated synthesis of 5-amino-5-(4-hydroxybenzyl)-6-(D-ribitylimino)-5,6-dihydrouracil from 5-amino-6-(D-ribitylamino)uracil and L-tyrosine.
  Evidence for the pathway: by sequence model
